MNXR175589: N-acyl-D-mannosamine kinase

Reaction: ATP + CPD-1109 = ADP + an N-acyl-alpha-D-mannosamine 6-phosphate
Not balanced or not checked.
Compounds:
- ATP (MNXM3; chebi:30616), C10H12N5O13P3, charge -4, SMILES NC1=NC=NC2=C1N=CN2[C@@H]1O[C@H](COP(=O)([O-])OP(=O)([O-])OP(=O)([O-])[O-])[C@@H](O)[C@H]1O
- CPD-1109 (MNXM507006; seedM:cpd22881), C7H12NO6*, charge 0, SMILES [*]C(=O)N[C@@H]1C(O)O[C@H](CO)[C@@H](O)[C@@H]1O
- ADP (MNXM40333; chebi:456216), C10H12N5O10P2, charge -3, SMILES NC1=NC=NC2=C1N=CN2[C@@H]1O[C@H](COP(=O)([O-])OP(=O)([O-])[O-])[C@@H](O)[C@H]1O
- an N-acyl-alpha-D-mannosamine 6-phosphate (MNXM8461; metacycM:CPD-841), C7H11NO9P*, charge -2, SMILES [*]C(=O)N[C@H]1[C@@H](O)[C@H](O)[C@@H](COP(=O)([O-])[O-])O[C@@H]1O
EC numbers: 2.7.1.60 (N-acylmannosamine kinase)

The same reaction in each source database:
- ModelSEED rxn20233 (N-acyl-D-mannosamine kinase; ATP:N-acetylmannosamine 6-phosphotransferase; ATP:N-acyl-D-mannosamine 6-phosphotransferase; N-ACYLMANNOSAMINE-KINASE-RXN.c; N-acetylmannosamine kinase; N-acylmannosamine kinase; acetylamidodeoxymannokinase; acetylmannosamine kinase; acylaminodeoxymannokinase; acylmannosamine kinase; acylmannosamine kinase (phosphorylating)): ATP + CPD-1109 = ADP + H+ + CPD-841
